Pathway: vanillyl-alcohol degradation
Organism: Pseudomonas putida (Arthrobacter siderocapsulatus)

Class: Xenobiotic degradation

Member: Vanillate O-demethylase oxidoreductase, gene vanB, UniProt O54037, EC 1.14.13.-
  Cofactors: FMN
